Bacterial Bacteriocin (BB) Superfamily (Transporter Classification Database)
============================================================

Hassan, M., M. Kjos, I.F. Nes, D.B. Diep, and F. Lotfipour. (2012). Natural antimicrobial peptides from bacteria: characteristics and potential applications to fight against antibiotic resistance. J Appl Microbiol 113: 723-736.
Nishie, M., J. Nagao, and K. Sonomoto. (2012). Antibacterial peptides (bacteriocins): an overview of their diverse characteristics and applications. Biocontrol Sci 17: 1-16. Ciumac D, Gong H, Hu X, Lu JR (2018). Membrane targeting cationic antimicrobial peptides. J Colloid Interface Sci 537: 163-185.
1.C.22 - The Lactococcin A (Lactococcin A) Family
1.C.24 - The Pediocin (Pediocin) Family
1.C.26 - The Lactacin X (Lactacin X) Family
1.C.27 - The Divergicin A (Divergicin A) Family
1.C.29 - The Plantaricin EF (Plantaricin EF) Family
1.C.30 - The Plantaricin JK (Plantaricin JK) Family
1.C.31 - The Channel-forming Colicin V (Colicin V) Family
1.C.53 - The Lactocyclicin Q (Lactocyclicin Q) Family
1.C.65 - The Type III Secretion System Plant Host Cell Membrane Pore-forming HrpF (HrpF) Family
1.C.90 - The Carnocyclin A (Carnocyclin) Family
1.C.102 - The Cerein (Cerein) Family